Aflatoxin biosynthesis (pathway)

ModelSEED model template for fungi. Each reaction is followed by the functional roles that bring it into a model.

S-Adenosyl-L-methionine + 6-Demethylsterigmatocystin <=> S-Adenosyl-homocysteine + H+ + Sterigmatocystin (rxn02232; conditional)
S-Adenosyl-L-methionine + Sterigmatocystin <=> S-Adenosyl-homocysteine + H+ + O-Methylsterigmatocystin (rxn02231; conditional)